Pathway figure: Blood–brain barrier, theoretically a motorway for a melting-pot of EXOs
Paper: Targeting and Crossing the Blood-Brain Barrier with Extracellular Vesicles. Julien Saint-Pol, et al. Cells. 2020 Apr;9(4):851. PMC7226770, F3
Candidate Homo sapiens genes, from OCR of the figure and alias matching: CD46, RAB27A, RAB27B

Caption: The blood–brain barrier, theoretically a motorway for a melting-pot of EXOs. Five routes have been described for EXOs interacting with a receiving cell: (1) association with a protein G-coupled receptor on the cell surface, inducing a signaling cascade; (2) adhesion to the cell surface and fusion, releasing the EXOs content in the cytoplasm, which can lead to several types of events, including cell signaling; (3) macropinocytosis; (4) nonspecific/lipid raft; or (5) receptor-mediated transcytosis, leading to its entry into the cell through the endocytic pathway and its storage in the MVB. Then, three outcomes remain possible for EXOs: (i) degradation by lysosomes; (ii) signaling induction through a backfusion event in the MVB releasing its content in the cytoplasm; or (iii) trafficking from the MVB to the plasma membrane as neoformed ILVs in the receiving cell. It is worth noting that except in pathological models, under TNF-α treatment [], EVs and EXOs have not been described to cross the BBB through the paracellular pathway. Abbreviations: AJs: Adherens Junctions; EC: Endothelial Cells; ESCRT: Endosomal Sorting Complexes Required for Transport; ILV: IntraLuminal Vesicles; JAMs: Junctional Adhesion Molecules; NVU: Neuro-Vascular Unit; SNARE: Soluble N-ethylmaleimide-sensitive-factor Attachment protein REceptor; TJs: Tight Junctions.
